E3 ubiquitin ligases inhibit asthma pathology
The Role of Ubiquitin-Proteasome System (UPS) in Asthma Pathology. Shuzhou Deng, et al. J Asthma Allergy. 2025;18(NA). PMC11881607, F2

E3 ubiquitin ligases inhibit asthma pathology. The E3 enzyme F-box and leucine-rich repeat protein 19 (FBXL19) plays a pivotal role in orchestrating the ubiquitinating degradation of ST2L, thereby effectively suppressing Interleukin-8 (IL-8) secretion. Concurrently, Tripartite -motif protein 21 (TRIM21) acts as an essential mediator in the ubiquitinating degradation of Transient Receptor Potential Cation Channel Subfamily M Member 2 (TRPM2), leading to the inhibition of inflammatory cytokine secretion and macrophage production. Notably, E3 enzymes peroxisome proliferators-activated receptor γ (PPARγ), Casitas B lymphoma-b (Cbl-b), and Cullin-5 (CUL5) collaborate to mediate the ubiquitinating degradation of Signal Transducer and Activator of Transcription 6 (STAT6). The activation of the PPARγ signaling pathway results in the downregulation of IgE secretion, while Cbl-b and CUL5contribute to the reduction of T helper 2 (Th2) cell differentiation. ITCH, another crucial E3 enzyme, exerts its influence by facilitating the ubiquitinating degradation of both STAT6 and GATA Binding Protein 3 (GATA3). This dual degradation process leads to a decrease in Interleukin-4 (IL-4) secretion and Th2 differentiation. Furthermore, the E3 enzyme Cullin 4b (CUL4B) intervenes in the ubiquitinating degradation of H2Ak19, effectively inhibiting Th2 cell differentiation. Additionally, F-box and WD repeat domain-containing 7 (FBW7), acting as an E3 enzyme, engages in the ubiquitinating degradation of GATA Binding Protein (GATA), thereby suppressing Th2 cell differentiation and eosinophil production. The regulatory protein, An E3 ubiquitin ligase gene related to anergy in lymphocytes (GRAIL) assumes a central role in mediating the ubiquitinating degradation of CUL5. This action promotes Interleukin-2 (IL-2) activation mediated by phosphorylated Janus kinase (pJAK1), ultimately enhancing Treg activation and, consequently, inhibiting inflammation. The E3 enzyme Suppressor of cytokine signaling (SOCS1) plays a crucial role in mediating the ubiquitinating degradation of Insulin Receptor Substrate 2 (IRS-2), leading to a reduction in phosphorylated IRS-2 levels and ultimately inhibiting M2 macrophage polarization. Moreover, the E3 enzyme PARK exerts inhibitory effects on the secretion of inflammatory cytokines Interleukin-1β (IL-1β) and Interleukin-13 (IL-13), mediated by House Dust Mite (HDM). This inhibition is achieved through the ubiquitinating degradation of NOD-like receptor thermal protein domain associated protein 3 (NLRP3). Collectively, these intricate molecular interactions culminate in the inhibition of inflammation, contributing to the attenuation of asthma’s course and progression

Text mining of the figure suggests these Homo sapiens genes: CUL5, ITCH, CUL4B, SOCS1, FBXL19, TRIM21, TRPM2, STAT6, GATA3, NLRP3, IL33, IL1B
